Protein: Rbpms (RNA binding protein gene with multiple splicing)
Organism: Mus musculus
Source: PhosphoSitePlus regulatory sites
Protein type: Motility/polarity/chemotaxis
UniProt: Q9WVB0

Modified sites with a known effect (2):
- T113 phosphorylation: AKNKLVGtPNPSTPL | function: molecular association, regulation; activity, inhibited | protein binding: RBPMS (disrupted) | other binding: RNA (disrupted) | PMID 36408906
- T118 phosphorylation: VGTPNPStPLPNTVP | function: molecular association, regulation; activity, inhibited; phosphorylation | protein binding: RBPMS (disrupted) | other binding: RNA (disrupted) | note: primes phosphorylation at T113 | PMID 36408906
